Mucociliary Clearance, Decreased leads to Decrease, Lung function
Key event relationship 2443, AOP-Wiki
Upstream event: Mucociliary Clearance, Decreased
Downstream event: Decrease, Lung function

Taxa (evidence): Homo sapiens (high)
Life stages: All life stages (high)
Sex: Mixed (high)

Part of:
- Oxidative stress Leading to Decreased Lung Function (AOP 411)
- Oxidative stress Leading to Decreased Lung Function via CFTR dysfunction (AOP 424)
- Oxidative Stress Leading to Decreased Lung Function via Decreased FOXJ1 (AOP 425)

Description:
It is very well known that patients suffering from motile ciliopathies, such as primary ciliary dyskinesia, have impaired or absent MCC and lower lung function (reduced FEV1 and FVC) compared to their healthy counterparts (Halbeisen et al., 2018; Marthin et al., 2010; Wallmeier et al., 2020). In cystic fibrosis patients, decreased MCC (due to reduced airway hydration and changes in mucus chemical and viscoelastic properties) causes mucus build-up leading to mucus plugging in the airways and consequently to decreased lung function over time (Kerem et al., 2014; Mossberg et al., 1978; Regnis et al., 1994; Robinson and Bye, 2002; Szczesniak et al., 2017; Wanner et al., 1996). Mucus plugging due to decreased MCC is also considered a major cause of airway obstruction and airflow limitation in COPD patients (Dunican et al., 2021; Okajima et al., 2020) and asthmatics (Kuyper et al., 2003; Maxwell, 1985).

Weight of evidence:
Changes in MCC rate are typically paralleled by effects on lung function in several studies where both endpoints have been assessed. In patients with primary ciliary dyskinesia, absence of cilia motion prevents normal MCC and consequently, lung function is reduced (Denizoglu Kulli et al., 2020). In cystic fibrosis patients, the ASL is depleted resulting in impaired MCC (Boucher, 2004). Although the known CFTR genotypes can result in a variety of phenotypes (Derichs, 2013), clinical data indicate that some specific gene defects, such as the p.Phe508del variant, are more frequently associated with decreased lung function indices (e.g. FEV1 % predicted, FVC % predicted, FEF25-75) (Kerem et al., 1990; Johansen et al., 1991; Schaedel et al., 2002). Both cigarette smoking and occupational exposure to biomass fumes led to slower MCC and reduced FEV1 % predicted and FEV1/FVC (Ferreira et al., 2018). Nasomucociliary clearance was slower in COPD smokers compared to former smokers with COPD or to nonsmokers (Ito et al., 2015). Allergen challenge in asthma patients resulted in both reduced MCC and FEV1, which could be reversed by inhalation of hypertonic saline solution (Alexis et al., 2017). In cystic fibrosis patients, treatment with mucolytic agents (Laube et al., 1996; McCoy et al., 1996; Quan et al., 2001; Elkins et al., 2006; Amin et al., 2011; Donaldson et al., 2018) or a CFTR potentiator (Rowe et al., 2014) improved both MCC and lung function (FEV1, FVC and FEF25-75).

Biological plausibility:
Lung function is known to decrease with age, and several studies showed that mucus transport rates also decrease in older compared to younger individuals (Goodman et al., 1978; Uzeloto et al., 2021). Impaired MCC is also seen in chronic smokers, even prior to a clinically significant drop in lung function and the detection of small airway disease (Clunes et al., 2012a; Goodman et al., 1978; Lourenço et al., 1971; Uzeloto et al., 2021; Vastag et al., 1986), and in patients with obstructive lung disease and hence, poor lung function (Cruz et al., 1974; Vastag et al., 1986). Adult asthmatics also displayed decreased mucus transport rates/velocities in addition to decreased lung function (Ahmed et al., 1981; Bateman et al., 1983; Foster et al., 1982; Mezey et al., 1978).
In patients with primary ciliary dyskinesia, absence of cilia motion prevents normal MCC and consequently, lung function is reduced (Denizoglu Kulli et al., 2020). In cystic fibrosis patients, the ASL is depleted resulting in impaired MCC (Boucher, 2004a). Although the known CFTR genotypes can result in a variety of phenotypes (Derichs, 2013), clinical data indicate that some specific gene defects, such as the p.Phe508del variant, are more frequently associated with decreased lung function indices (e.g. FEV1 % predicted, FVC % predicted, FEF25-75) (Johansen et al., 1991; Kerem et al., 1990; Schaedel et al., 2002). Unsurprisingly, results from studies with pharmacological agents aimed at restoring CFTR function do not only indicate enhanced MCC but also support improvements in lung function (Bennett et al., 2018; Donaldson et al., 2018; Rowe S. M. et al., 2014a). While the available data link these two KEs, causal evidence is not always available, and some inference is present. Therefore, we judge the biological plausibility of this KER as moderate.

Empirical evidence:
Occupational exposure to biomass combustion products resulted in slower MCC and reduced FEV1 % predicted and FEV1/FVC (Ferreira et al., 2018).
Compared to healthy controls, current smokers without airway obstruction and current smokers with COPD exhibited longer saccharin transit times, indicative of impaired MCC, and lower FEV1 % predicted and FEV1/FVC (Uzeloto et al., 2021). Similarly, nasomucociliary clearance was slower in COPD smokers compared to former smokers with COPD or to nonsmokers (Ito et al., 2015). Additionally, mucus plug density—assessed by CT imaging—and mucoid (rather than watery) consistency were inversely related to FEF25–75% and associated with increased RV/TLV (Kesimer et al., 2018).
Asthma patients responded to allergen challenge with a reduction in both MCC and FEV1 (Bennett et al., 2011; Mezey et al., 1978), which could be rescued by inhalation with hypertonic saline solution (Alexis et al., 2017).
Multiple studies interrogating the effect of mucolytic agents such as hypertonic saline solution or recombinant DNase on mucus transport rates or mucus clearance in patients with cystic fibrosis report improvements in both, mucus transport velocities or rates and lung function indices, including FEV1, FVC and FEF25-75 (Amin et al., 2011; Donaldson et al., 2018; Elkins et al., 2006; Laube et al., 1996; McCoy et al., 1996; Quan et al., 2001).
Both MCC and lung function (FEV1, FVC and FEF25-75) improved in cystic fibrosis patients treated with ivacaftor, a CFTR potentiator that increases the channel open probability (Rowe et al., 2014b).
Some studies with mucolytics such as N-acetylcysteine, bromhexine, theophylline/ambroxol or sorebrol demonstrated improved MCC was connected with small improvements in lung function (FEV1, FVC and FEV1/FVC) in patients with chronic bronchitis (Aylward et al., 1980; Castigiioni and Gramolini, 1986; Thomson et al., 1974; Würtemberger et al., 1988).

Uncertainties and inconsistencies:
Genetic defects leading to motile ciliopathies or defects in CFTR function are linked to impaired MCC. However, because of the genetic variety, not every defect, for example in the CFTR gene, also expresses an overt pulmonary phenotype. Other factors, such as low-level chronic inflammation may drive lung pathology by pathways independent of MCC. This might also explain the absence of differences in MCC between healthy smokers and smokers with COPD (Fleming et al., 2019).
Not all studies looking to elucidate the effect of mucolytics on MCC report an improvement of lung function, even though mucus transport rates or tracheobronchial clearance significantly improve. These studies include, for example, some on the effects of hypertonic saline solution, NAC, ambroxol and 2-mercapto-ethane sulphonate (Clarke et al., 1979; Ericsson et al., 1987; Millar et al., 1985; Robinson et al., 1997; Würtemberger et al., 1988). This could be, at least in part, related to the fact that a sudden drop in lung function served as an indicator of patient distress in these studies, and interventions were halted when they occurred to ensure patient safety (Robinson et al., 1996). Another reason could be related to the mechanisms underlying mucus solubilization that may be completely independent of lung function.
MCC is only one means by which mucus can be cleared from the lungs. Another one is cough clearance, and it is highly dependent on the properties of the ASL, in particular the ASL height (Knowles and Boucher, 2002).

Known modulating factors:
Invariably, if mucus viscosity increases (independent of whether that results from increased mucus production (hypersecretion), depletion of the ASL or another cause) and MCC decreases, another mechanism comes into action to clear excess mucus: cough clearance. Cough constitutes a “backup” host defense by which acutely or chronically accumulated mucus is expelled through forceful, high-velocity airflow (Button et al., 2018; King, 2006). Our current understanding of the mechanical principles and biology of cough suggest that failure of cough clearance may also be a contributor to decreased lung function.

Quantitative understanding:
The available data, though not causally linking decreases in MCC with decreased lung function, provide a good insight into the importance of the physiological role of MCC in maintaining normal lung function. In at least some studies, impairment of MCC correlated with the drop in FEV1 or FEF25-75. Although clinically valuable benefits can be seen in studies with pharmacological agents such as mucolytics and CFTR modifying drugs, they do not cover a wide range of dose responses nor are they supportive of the KER causality. Therefore, we judge our quantitative understanding as moderate.

Response-response relationship:
Sixteen Brazilian sugarcane workers aged 25±4 years, with a BMI of 24±3 kg/m2, with exhaled CO of 2.1±1.5 ppm, were examined during the non-harvest season and during the sugarcane burning harvest season. There was a non-significant decrease in saccharin transit time (from 8±1 min to 3±1 min) and a significant decrease FEV1/FVC ratio (from 88.62±5.68 to 84.90±6.47) and %FEV1 (from 92.19±13.24 to 90.44±12.76) during harvest compared with the non-harvest season (Ferreira et al., 2018).
12 (6M/6F) mild allergic, non-smoking asthmatics ages 20–39 with skin sensitivity to house dust mites (HDM) and normal baseline lung function (FEV1 %pred > 80, FEV1/FVC ratio >0.70) inhaled sequential doses of inhaled HDM extract (D. farinae, Greer®, Lenoir, NC) delivered as 5 inhalations from a Devilbiss 646 nebulizer (mass median aerodynamic diameter of 5 um, GSD = 2.0). Five of the 12 patients responded to the allergen challenge with >10% reductions in FEV1 % predicted and reduction in whole lung MCC as evidenced by increased retention rates (mean Central TB Ave120Ret increased from 0.69 to 0.79 for baseline vs. allergen challenge respectively). This reduction in MCC significantly correlated with the post challenge 24 hour FEV1 (Bennett et al., 2011).
Treatment of patients with chronic bronchitis with bromhexine (3 x 16 mg/day) for 14 days resulted in mean changes in FEV1, FVC and FEV1/FVC of + 0.047 L + 0.033 L and +0.6%, respectively, with MCC at 6 h being 6.8% greater after treatment compared to baseline (Thomson et al., 1974).
Treatment of patients with chronic bronchitis with ambroxol alone (2 x 30 mg/day) or with theophyllin (2 x 400 mg/day) and ambroxol (2 x 30 mg/day) for 7 days MCC/h improved from 18.3 ± 11.1% to 23.3 ± 13% and 29.6 ± 15.7%, respectively whereas lung function remained nearly unchanged with FEV1 predicted of 86.0 ± 9.78 at baseline vs 83.7 ± 9.27 (ambroxol only) and 83.1 ± 11.07 (combination) (Würtemberger et al., 1988).
Treatment of chronic bronchitics with N-acetylcysteine (4 mg/day by metered dose inhaler) for 16 weeks significantly improved sputum viscosity (-0.53 vs -0.67; differences between medians to placebo: 0-14 (-0.77 0.64)) and minimally improved FVC (3.0±0.21 vs 2.9± 0.18 L/s) and PEF (356.7 ±29.64 L/min vs 354.6±25.07) but not FEV1 (1.9±0.18 vs 2.0± 0.13 L/s) (Dueholm et al., 1992).
Treatment of asthmatics with salmeterol improved tracheobronchial clearance rates (AUC: 333±24%h vs 347±30%h in placebo) as well as FEV1 (76 ± 8), FVC (100 ± 5) and PEF % predicted (100 ± 7) compared to placebo (73 ± 8; 95 ± 5; 94 ± 7) (Hasani et al., 2003).
Treatment of mild-to-moderate bronchitics with 42 µg salmeterol slightly enhanced whole lung clearance in 2 hr (not significant; C10–2= 25±11% vs 22±10% in placebo), significantly increased mean peripheral lung clearance (C10–2= 22±9% vs 17±10% in placebo) and significantly increased FEV1 %pred and FEF25–75 at 2 h compared to baseline (93±18%predicted, 2.45 ± 1.08 L/s vs 88±19%predicted, 2.27 ± 0.98 L/s in placebo) (Bennett et al., 2006).
Sputum induction by inhalation of hypertonic saline solution (5%) in asthmatics at 6 hr following challenge with LPS significantly improved FEV % predicted by approx. 20% and was accompanied by a ca. 6-fold increase in whole lung clearance (from 0.1 %/min to 0.6%/min) (Alexis et al., 2017).
133 cystic fibrosis patients (age (mean [SD]) was 21.1 (11.4) years and 46.4% were female. All participants had one copy of the G551D mutation, and 72.2% were compound heterozygous with F508del on the other allele.) completed a 6-month course of ivacaftor. Lung function improved from baseline FEV1% predicted of 82.6 (25.6) to 90.1 (25.0) (mean change, 6.7; 95% CI, 4.9–8.5). In a subgroup of 22 patients, particle clearance from the whole right lung was markedly increased. Average clearance through 60 minutes at 1 month post-treatment was more than twice the baseline value, reflecting substantially improved MCC (Rowe et al., 2014b).
Inhalation of hypertonic saline solution (7%, 4 mL twice daily for 48 weeks) by cystic fibrosis patients improved FVC (by 82 mL; 95 percent confidence interval, 12 to 153) and FEV1 (by 68 mL; 95 percent confidence interval, 3 to 132) values, but not FEF25–75 (Elkins et al., 2006).
In cystic fibrosis patients that inhaled hypertonic saline solution without amiloride twice a day over a period of 14 days one-hour mucus clearance rates improved from baseline (9.3±1.6%) to 14.0±2.0% and increased FEV1 by 6.2%. FVC and FEF25-75 also improved by 1.8% and 13.1%, respectively (Donaldson et al., 2006).
Dornase alfa (recombinant human DNase) is currently used as a mucolytic to treat pulmonary disease in cystic fibrosis. It reduces mucus viscosity in the lungs, promoting improved clearance of secretions (Yang and Montgomery, 2021). In children with cystic fibrosis (mean: 8.4 yrs of age with FEV1 ≥95% predicted) treated with dornase alfa for 96 weeks, FEV1 % predicted improved by 3.2 ± 1.2, FVC % predicted improved by 0.7 ± 1.0, and FEF25-75 % predicted improved by 7.9 ± 2.3 compared to placebo (Quan et al., 2001). In young patients with cystic fibrosis (6-18 yrs of age with FEV1 ≥80% predicted) treated with dornase alfa for 96 weeks, FEF25-75 % predicted improved by 6.1±10.34 compared to placebo (Amin et al., 2011). In 10 adult cystic fibrosis patients receiving 2.5 mg rhDNase twice a day for 6 days, FEV1 and FVC increased by an average of 9.4 ± 3.5% and 12.7 ± 2.6%, respectively, as compared with a decrease of 1.8 ± 1.7% and an increase of 0.4±1.1% in the placebo group, respectively, although there were no significant changes in MCC (Laube et al., 1996). In 320 cystic fibrosis patients (7 to 57 yrs of age), dornase alfa treatment at 2.5 mg/day for 12 weeks (McCoy et al., 1996).
Saccharin transit times (a marker of nasal MCC) were higher in healthy current smokers and COPD smokers than in healthy controls (10.87 [7.29–17] min and 16.47 [8.25–20.15] min, respectively, vs 8.52 [5.54–13.91] min). These groups also differed in their lung function indices: FEV1 % predicted was 101.4 ± 12.37 in healthy controls, 96.41 ± 12.3 in healthy current smokers, and 67.96 ± 24.02 in COPD smokers. FVC % predicted was 103.1 ± 13.45 in healthy controls, 97.51 ± 12.88 in healthy current smokers, and 90.33 ± 29.27 in COPD smokers. FEV1/FVC % predicted was 82.15 [78.5–85] in healthy controls, 82.20 [79.2–84.1] in healthy current smokers, and 61.1 [55.3–67.2] in COPD smokers (Uzeloto et al., 2021).
Saccharin transit time of smokers with COPD (16.5 [11–28] min, median [interquartile range 25–75%]) was slightly longer than that of current smokers (15.9 [10 –27] min), and both were longer compared with exsmokers with COPD (10.2 [6 –12] min) and nonsmokers (8 [6 –16] min). Lung function parameters for the groups were as follows: nonsmokers, FEV1/FVC 0.84 ± 0.09, FEV1 % predicted 103.2 ± 11.5, FVC % predicted 102.2 ± 13.3; current smokers, FEV1/FVC 0.76 ± 0.05, FEV1 % predicted 90.7 ± 7.4, FVC % predicted 96.3 ± 13.9; former smokers with COPD, FEV1/FVC 0.49 ± 0.08, FEV1 % predicted 46.8 ± 12.6, FVC % predicted 76.8 ± 18.5; current smokers with COPD, FEV1/FVC 0.66 ± 0.16, FEV1 % predicted 48.7 ± 16.8, FVC % predicted 71.7 ± 13.0 (Ito et al., 2015).

Time scale:
Six asymptomatic patients with bronchial asthma and a history of allergic pollenosis and episodic bronchospasm consistent with ragweed hypersensitivity wer challenged by inhalation of an aqueous, short ragweed antigen extract (Greer Laboratories, Lenoir, N.C.), diluted with a phosphate-buffered saline solution. Mean tracheal mucus velocity (TMV) decreased to 72% of baseline immediately after challenge when specific airway conductance (SGaw), and FEV1 showed a maximal decrease, with a further decrease to 47% of baseline after 1 h, when SGaw and FEV1 had returned to baseline values (Mezey et al., 1978).
Treatment of chronic bronchitics with N-acetylcysteine (3 x 200 mg/day) for 4 weeks significantly decreased sputum thickness, increased sputum pourability from 650% glycerol time (at baseline) to 320% glycerol time on day 21 and PEFR on days 28 (+5%), 35 (+6%) and 42 (+7%) and FEV1 on days 21 (+2%), 28(+3%), 35 (+4%) and 42 (+5%) compared to baseline (ca. 33% predicted and 28% predicted, respectively) (Aylward et al., 1980).
Treatment of mild-to-moderate bronchitics with 42 µg salmeterol slightly enhanced whole lung clearance in 2 hr (not significant; C10–2= 25±11% vs 22±10% in placebo), significantly increased mean peripheral lung clearance (C10–2= 22±9% vs 17±10% in placebo) and significantly increased FEV1 %pred and FEF25–75 at 2 h compared to baseline (93±18%predicted, 2.45 ± 1.08 L/s vs 88±19%predicted, 2.27 ± 0.98 L/s in placebo) , and significantly increased FEV1 %pred and FEF25–75 at both 1 (92±19%predicted, 2.44 ± 1.14 L/s) and 2 h (93±18%predicted, 2.45 ± 1.08 L/s) compared to baseline (pre-dose; 90 ± 20%predicted, 2.16 ± 0.92 L/s) (Bennett et al., 2006).
In cystic fibrosis patients on a 6-month ivacaftor regimen, FEV1% improvement was detectable as soon as the 1-month follow-up visit (mean change, 6.7; 95% CI, 5.2–8.3) (Rowe et al., 2014b). MCC remained at elevated level at the month 3 visit (Donaldson et al., 2018).
One-hour mucus-clearance rates in cystic fibrosis patients receiving hypertonic saline with placebo were significantly faster than in the group receiving hypertonic saline with amiloride (14.0±2.0 vs. 7.0±1.5 %), and the durability of response following the inhalation of hypertonic saline with placebo was ≥8 hours (Donaldson et al., 2006).

Feedback loops:
Unknown

Taxonomic applicability:
The evidences for this KER come from and therefore apply to humans.

References:
Ahmed, T., Greenblatt, D.W., Birch, S., Marchette, B., and Wanner, A. (1981). Abnormal mucociliary transport in allergic patients with antigen-induced bronchospasm: role of slow reacting substance of anaphylaxis. Am. Rev. Respir. Dis. 124, 110-114.
Alexis, N.E., Bennett, W., and Peden, D.B. (2017). Safety and benefits of inhaled hypertonic saline following airway challenges with endotoxin and allergen in asthmatics. J. Asthma 54, 957-960.
Amin, R., Subbarao, P., Lou, W., Jabar, A., Balkovec, S., Jensen, R., et al. (2011). The effect of dornase alfa on ventilation inhomogeneity in patients with cystic fibrosis. Eur. Respir. J. 37, 806-812.
Aylward, M., Maddock, J., and Dewland, P. (1980). Clinical evaluation of acetylcysteine in the treatment of patients with chronic obstructive bronchitis: a balanced double-blind trial with placebo control. Eur. J. Respir. Dis. Suppl. 111, 81-89.
Bateman, J., Pavia, D., Sheahan, N., Agnew, J., and Clarke, S. (1983). Impaired tracheobronchial clearance in patients with mild stable asthma. Thorax 38, 463-467.
Bennett, W.D., Zeman, K.L., Laube, B.L., Wu, J., Sharpless, G., Mogayzel, P.J., Jr., et al. (2018). Homogeneity of Aerosol Deposition and Mucociliary Clearance are Improved Following Ivacaftor Treatment in Cystic Fibrosis. J. Aerosol Med. Pulm. Drug Delivery 31, 204-211.
Bennett, W.D., Almond, M.A., Zeman, K.L., Johnson, J.G., and Donohue, J.F. (2006). Effect of salmeterol on mucociliary and cough clearance in chronic bronchitis. Pulmon. Pharmacol. Therap. 19, 96-100.
Bennett, W.D., Herbst, M., Alexis, N.E., Zeman, K.L., Wu, J., Hernandez, M.L., et al. (2011). Effect of inhaled dust mite allergen on regional particle deposition and mucociliary clearance in allergic asthmatics. Clin. Exp. Allergy 41, 1719-1728.
Boucher, R. (2004). New concepts of the pathogenesis of cystic fibrosis lung disease. Eur. Respir. J. 23, 146-158.
Button, B., Goodell, H.P., Atieh, E., Chen, Y.-C., Williams, R., Shenoy, S., et al. (2018). Roles of mucus adhesion and cohesion in cough clearance. Proc. Natl. Acad. Sci. U.S.A. 115, 12501-12506.
Clunes, L.A., Davies, C.M., Coakley, R.D., Aleksandrov, A.A., Henderson, A.G., Zeman, K.L., et al. (2012). Cigarette smoke exposure induces CFTR internalization and insolubility, leading to airway surface liquid dehydration. FASEB J. 26, 533-545.
Cruz, R.S., Landa, J., Hirsch, J., and Sackner, M.A. (1974). Tracheal mucous velocity in normal man and patients with obstructive lung disease; effects of terbutaline. Am. Rev. Respir. Dis. 109, 458-463.
Denizoglu Kulli, H., Gurses, H.N., Zeren, M., Ucgun, H., and Cakir, E. (2020). Do pulmonary and extrapulmonary features differ among cystic fibrosis, primary ciliary dyskinesia, and healthy children? Pediatr. Pulmonol. 55, 3067-3073.
Derichs, N. (2013). Targeting a genetic defect: cystic fibrosis transmembrane conductance regulator modulators in cystic fibrosis. Eur. Respir. J. 22, 58-65.
Donaldson, S.H., Bennett, W.D., Zeman, K.L., Knowles, M.R., Tarran, R., and Boucher, R.C. (2006). Mucus Clearance and Lung Function in Cystic Fibrosis with Hypertonic Saline. N. Engl. J. Med. 354, 241-250.
Donaldson, S.H., Laube, B.L., Corcoran, T.E., Bhambhvani, P., Zeman, K., Ceppe, A., et al. (2018). Effect of ivacaftor on mucociliary clearance and clinical outcomes in cystic fibrosis patients with G551D-CFTR. JCI Insight 3, e122695.
Dueholm, M., Nielsen, C., Thorshauge, H., Evald, T., Hansen, N.-C., Madsen, H., et al. (1992). N-acetylcysteine by metered dose inhaler in thetreatment of chronic bronchitis: a multi-centre study. Respir. Med. 86, 89-92.
Dunican, E.M., Elicker, B.M., Henry, T., Gierada, D.S., Schiebler, M.L., Anderson, W., et al. (2021). Mucus plugs and emphysema in the pathophysiology of airflow obstruction and hypoxemia in smokers. Am. J. Respir. Crit. Care Med. 203, 957-968.
Elkins, M.R., Robinson, M., Rose, B.R., Harbour, C., Moriarty, C.P., Marks, G.B., et al. (2006). A Controlled Trial of Long-Term Inhaled Hypertonic Saline in Patients with Cystic Fibrosis. N. Engl. J. Med. 354, 229-240.
Ferreira, A.D., Ramos, E.M.C., Trevisan, I.B., Leite, M.R., Proença, M., de Carvalho-Junior, L.C.S., et al. (2018). Função pulmonar e depuração mucociliar nasal de cortadores de cana-de-açúcar brasileiros expostos à queima de biomassa. Rev. Bras. Saúde Ocup. 43,e6.
Foster, W., Langenback, E., and Bergofsky, E. (1982). "Lung mucociliary function in man: interdependence of bronchial and tracheal mucus transport velocities with lung clearance in bronchial asthma and healthy subjects," in Inhaled Particles V. Elsevier), 227-244.
Goodman, R., Yergin, B., Landa, J., Golinvaux, M., and Sackner, M. (1978). Relationship of smoking history and pulmonary function tests to tracheal mucous velocity in nonsmokers, young smokers, ex-smokers, and patients with chronic bronchitis. Am. Rev. Respir. Dis. 117, 205-214.
Halbeisen, F.S., Goutaki, M., Spycher, B.D., Amirav, I., Behan, L., Boon, M., et al. (2018). Lung function in patients with primary ciliary dyskinesia: an iPCD Cohort study. Eur. Respir. J. 52, 1801040.
Hasani, A., Toms, N., O'Connor, J., Dilworth, J., and Agnew, J. (2003). Effect of salmeterol xinafoate on lung mucociliary clearance in patients with asthma. Respir. Med. 97, 667-671.
Ito, J.T., Ramos, D., Lima, F.F., Rodrigues, F.M., Gomes, P.R., Moreira, G.L., et al. (2015). Nasal Mucociliary Clearance in Subjects With COPD After Smoking Cessation. Respir. Care 60, 399-405.
Johansen, H.K., Nir, M., Koch, C., Schwartz, M., and Høiby, N. (1991). Severity of cystic fibrosis in patients homozygous and heterozygous for ΔF508 mutation. Lancet 337, 631-634.
Kerem, E., Corey, M., Kerem, B.-s., Rommens, J., Markiewicz, D., Levison, H., et al. (1990). The relation between genotype and phenotype in cystic fibrosis—analysis of the most common mutation (ΔF508). N. Engl. J. Med. 323, 1517-1522.
Kerem, E., Viviani, L., Zolin, A., MacNeill, S., Hatziagorou, E., Ellemunter, H., et al. (2014). Factors associated with FEV1 decline in cystic fibrosis: analysis of the ECFS Patient Registry. Eur. Respir. J. 43, 125-133.
Kesimer, M., Smith, B.M., Ceppe, A., Ford, A.A., Anderson, W.H., Barr, R.G., et al. (2018). Mucin concentrations and peripheral airway obstruction in chronic obstructive pulmonary disease. Am. J. Respir. Crit. Care Med. 198, 1453-1456.
King, M. (2006). Physiology of mucus clearance. Paediatr. Respir. Rev. 7 Suppl 1, S212-214.
Kuyper, L.M., Paré, P.D., Hogg, J.C., Lambert, R.K., Ionescu, D., Woods, R., et al. (2003). Characterization of airway plugging in fatal asthma. Am. J. Med. 115, 6-11.
Laube, B.L., Auci, R.M., Shields, D.E., Christiansen, D.H., Lucas, M.K., Fuchs, H.J., et al. (1996). Effect of rhDNase on airflow obstruction and mucociliary clearance in cystic fibrosis. Am. J. Respir. Crit. Care Med. 153, 752-760.
Lourenço, R.V., Klimek, M.F., and Borowski, C.J. (1971). Deposition and clearance of 2 μ particles in the tracheobronchial tree of normal subjects—smokers and nonsmokers. J. Clin. Invest. 50, 1411-1420.
Marthin, J.K., Petersen, N., Skovgaard, L.T., and Nielsen, K.G. (2010). Lung function in patients with primary ciliary dyskinesia: a cross-sectional and 3-decade longitudinal study. Am. J. Respir. Crit. Care Med. 181, 1262-1268.
Maxwell, G. (1985). The problem of mucus plugging in children with asthma. J. Asthma 22, 131-137.
McCoy, K., Hamilton, S., and Johnson, C. (1996). Effects of 12-Week Administration of Dornase Alfa in Patients with Advanced Cystic Fibrosis Lung Disease. Chest 110, 889-895.
Mezey, R.J., Cohn, M.A., Fernandez, R.J., Januszkiewicz, A.J., and Wanner, A. (1978). Mucociliary transport in allergic patients with antigen-induced bronchospasm. Am. Rev. Respir. Dis. 118, 677-684.
Mossberg, B., Afzelius, B., Eliasson, R., and Camner, P. (1978). On the pathogenesis of obstructive lung disease. A study on the immotile-cilia syndrome. Scand. J. Respir. Dis. 59, 55-65.
Okajima, Y., Come, C.E., Nardelli, P., Sonavane, S.K., Yen, A., Nath, H.P., et al. (2020). Luminal Plugging on Chest CT Scan: Association With Lung Function, Quality of Life, and COPD Clinical Phenotypes. Chest 158, 121-130.
Quan, J.M., Tiddens, H.A.W.M., Sy, J.P., McKenzie, S.G., Montgomery, M.D., Robinson, P.J., et al. (2001). A two-year randomized, placebo-controlled trial of dornase alfa in young patients with cystic fibrosis with mild lung function abnormalities. J. Pediatr. 139, 813-820.
Regnis, J., Robinson, M., Bailey, D., Cook, P., Hooper, P., Chan, H., et al. (1994). Mucociliary clearance in patients with cystic fibrosis and in normal subjects. Am. J. Respir. Crit. Care Med. 150, 66-71.
Robinson, M., and Bye, P.T.B. (2002). Mucociliary clearance in cystic fibrosis. Pediatr. Pulmonol. 33, 293-306.
Rowe, S.M., Heltshe, S.L., Gonska, T., Donaldson, S.H., Borowitz, D., Gelfond, D., et al. (2014). Clinical mechanism of the cystic fibrosis transmembrane conductance regulator potentiator ivacaftor in G551D-mediated cystic fibrosis. Am. J. Respir. Crit. Care Med. 190, 175-184.
Schaedel, C., de Monestrol, I., Hjelte, L., Johannesson, M., Kornfält, R., Lindblad, A., et al. (2002). Predictors of deterioration of lung function in cystic fibrosis. Pediatr. Pulmonol. 33, 483-491.
Szczesniak, R., Heltshe, S.L., Stanojevic, S., and Mayer-Hamblett, N. (2017). Use of FEV(1) in cystic fibrosis epidemiologic studies and clinical trials: A statistical perspective for the clinical researcher. J. Cyst. Fibros. 16, 318-326.
Thomson, M., Pavia, D., Gregg, I., and Stark, J. (1974). Bromhexine and mucociliary clearance in chronic bronchitis. Brit. J. Diseases Chest 68, 21-27.
Uzeloto, J.S., Ramos, D., Silva, B.S.d.A., Lima, M.B.P.d., Silva, R.N., Camillo, C.A., et al. (2021). Mucociliary Clearance of Different Respiratory Conditions: A Clinical Study. Int. Arch. Otorhinolaryngol. 25, e35-e40.
Vastag, E., Matthys, H., Zsamboki, G., Köhler, D., and Daikeler, G. (1986). Mucociliary clearance in smokers. Eur. J. Respir. Dis. 68, 107-113.
Wallmeier, J., Nielsen, K.G., Kuehni, C.E., Lucas, J.S., Leigh, M.W., Zariwala, M.A., et al. (2020). Motile ciliopathies. Nat. Rev. Dis. Prim. 6, 1-29.
Würtemberger, G., Michaelis, K., and Matthys, H. (1988). [Additive action of theophylline and ambroxol on bronchial clearance?]. Prax. Klin. Pneumol. 42 Suppl 1, 300-303.